Curated chemical-gene interactions, Comparative Toxicogenomics Database
Organism: Homo sapiens

Interactions in context:
- the compound inhibits the reaction [IYD protein results in increased metabolism of Monoiodotyrosine] (PMID 33352258)

Compound: sodium laureth sulfate (MeSH C408148)
